Reaction: NADH + acetoacetyl-CoA + H(+) = (3S)-3-hydroxybutanoyl-CoA + NAD(+)
Mass and charge balanced.
Compounds:
- NADH (MNXM10; chebi:57945), C21H27N7O14P2, charge -2, SMILES NC(=O)C1=CN([C@@H]2O[C@H](COP(=O)([O-])OP(=O)([O-])OC[C@H]3O[C@@H](N4C=NC5=C4N=CN=C5N)[C@H](O)[C@@H]3O)[C@@H](O)[C@H]2O)C=CC1
- acetoacetyl-CoA (MNXM1103802; chebi:57286), C25H36N7O18P3S, charge -4, SMILES CC(=O)CC(=O)SCCNC(=O)CCNC(=O)[C@H](O)C(C)(C)COP(=O)([O-])OP(=O)([O-])OC[C@H]1O[C@@H](N2C=NC3=C2N=CN=C3N)[C@H](O)[C@@H]1OP(=O)([O-])[O-]
- H(+) (MNXM1; mnx:PROTON), H, charge 1, SMILES [H+]
- (3S)-3-hydroxybutanoyl-CoA (MNXM1105912; chebi:57316), C25H38N7O18P3S, charge -4, SMILES C[C@H](O)CC(=O)SCCNC(=O)CCNC(=O)[C@H](O)C(C)(C)COP(=O)([O-])OP(=O)([O-])OC[C@H]1O[C@@H](N2C=NC3=C2N=CN=C3N)[C@H](O)[C@@H]1OP(=O)([O-])[O-]
- NAD(+) (MNXM8; chebi:57540), C21H26N7O14P2, charge -1, SMILES NC(=O)C1=CC=C[N+]([C@@H]2O[C@H](COP(=O)([O-])OP(=O)([O-])OC[C@H]3O[C@@H](N4C=NC5=C4N=CN=C5N)[C@H](O)[C@@H]3O)[C@@H](O)[C@H]2O)=C1

The same reaction in each source database:
- BiGG: (S)-3-Hydroxybutanoyl-CoA + Nicotinamide adenine dinucleotide = Acetoacetyl-CoA + H+ + Nicotinamide adenine dinucleotide - reduced
- BiGG: Acetoacetyl-CoA + H+ + Nicotinamide adenine dinucleotide - reduced = (S)-3-Hydroxybutanoyl-CoA + Nicotinamide adenine dinucleotide
- BiGG: Nicotinamide adenine dinucleotide + (S)-3-Hydroxybutanoyl-CoA = Acetoacetyl-CoA + H+ + Nicotinamide adenine dinucleotide - reduced
- BiGG: Nicotinamide adenine dinucleotide + (S)-3-Hydroxybutanoyl-CoA = H+ + Nicotinamide adenine dinucleotide - reduced + Acetoacetyl-CoA
- KEGG: (S)-3-Hydroxybutanoyl-CoA + NAD+ <=> Acetoacetyl-CoA + NADH + H+
- MetaCyc: (S)-3-hydroxybutanoyl-CoA + NAD+ <=> acetoacetyl-CoA + NADH + H+
- Rhea: (3S)-3-hydroxybutanoyl-CoA + NAD(+) = acetoacetyl-CoA + NADH + H(+)
- SABIO-RK: NAD+ + (S)-3-Hydroxybutanoyl-CoA = NADH + H+ + Acetoacetyl-CoA
- ModelSEED: NAD + (S)-3-Hydroxybutyryl-CoA = NADH + H+ + Acetoacetyl-CoA
- VMH: h + Nicotinamide adenine dinucleotide - reduced + Acetoacetyl-CoA => Nicotinamide adenine dinucleotide + (S)-3-hydroxybutanoyl-CoA(4-)

Names: 3-hydroxyacyl-CoA dehydrogenase (acetoacetyl-CoA); 3-Hydroxybutanoyl-CoA:NAD+ oxidoreductase, mitochondria; (S)-3-Hydroxybutanoyl-CoA:NAD oxidoreductase; (S)-3-hydroxybutanoyl-CoA:NAD+ oxidoreductase; (S)-3-Hydroxybutanoyl-CoA:NAD+ oxidoreductase; 3-hydroxyacyl-CoA dehydrogenase; 3-hydroxyacyl-coa dehydrogenase; Long-chain-3-hydroxyacyl-CoA dehydrogenase; R01975; beta-hydroxyacyl-CoA dehydrogenase; R_R01975_x; 1.1.1.211-RXN.m.chlamyexp.ACETOACETYL-COA_S-3-HYDROXYBUTANOYL-COA; 3-hydroxy-2-methylbutyryl-CoA dehydrogenase; long-chain-3-hydroxyacyl-CoA dehydrogenase
EC numbers: 1.1.1.178 (3-hydroxy-2-methylbutyryl-CoA dehydrogenase); 1.1.1.211 (long-chain-3-hydroxyacyl-CoA dehydrogenase); 1.1.1.35 (3-hydroxyacyl-CoA dehydrogenase)
Source identifiers: BiGG HACD1, BiGG HACD1i, BiGG HACD1m, BiGG HACD1x, KEGG R01975, MetaCyc RXN-11662, Rhea 30799, SABIO-RK 2018, ModelSEED rxn01451, ModelSEED rxn20475, ModelSEED rxn27455, VMH HACD1, VMH HACD1m, VMH HACD1x
MetaNetX MNXR189650
